Class: enzyme

Ligands:
- Ro-0505124 (inhibitor, inhibition; human; PMID 16476733)

Target: serine/threonine kinase 36
Family: Unc-51-like kinase (ULK) family
Genes: human STK36; mouse Stk36; rat Stk36